A compound

[Properties]
* Formula: C25H33NO11
* Exact mass: 523.2054
* Mol weight: 523.53

[Reactions]
* Dopamine + Secologanin <=> this compound + H2O (R05749, EC 3.5.99.16)
* this compound <=> Demethylalangiside (R05887)
* this compound <=> Ipecoside (R13192)
* this compound + H2O <=> N-Deacetylipecoside aglycone + D-Glucose (R13253, EC 3.2.1.220)

[Pathways]
* Isoquinoline alkaloid biosynthesis (map00950)

[Classification]
* Phytochemical compounds > Alkaloids > Alkaloids derived from tyrosine > Isoquinoline alkaloids

This compound is Deacetylipecoside.
KEGG compound C07307
Also called: N-Deacetylipecoside

[Cross-references]
* PubChem: 9515
* ChEBI: 18106
* NIKKAJI: J845.734D
